EC 4.2.3.139: valerena-4,7(11)-diene synthase (BRENDA)
Reaction: (2E,6E)-farnesyl diphosphate = valerena-4,7(11)-diene + diphosphate
Class: Lyases > Carbon-oxygen lyases > Acting on phosphates
Synonyms: sesquiterpene synthase 1, TPS1, VoTPS2

Protein:
- Valeriana officinalis [Pyle 2012]
- TPS1 (L0HP52); Valeriana officinalis [Yeo 2013]

Substrates and products:
- poor substrate: geranyl diphosphate; Valeriana officinalis [Yeo 2013]
- (2E,6E)-farnesyl diphosphate -> valerena-4,7(11)-diene + diphosphate; Valeriana officinalis [Pyle 2012]
- (2E,6E)-farnesyl diphosphate -> valerena-4,7(11)-diene + diphosphate (mechanism: C1 forms a bond with C11 of the originating farnesyl diphosphate molecule to form a caryophyllenyl carbocation followed by opening of the cyclobutyl ring to yield the desired isobutenyl side chain); Valeriana officinalis [Yeo 2013]

KM:
- 0.001 mM for (2E,6E)-farnesyl diphosphate (pH 7.5, 30°C); Valeriana officinalis [Pyle 2012]

kcat:
- 0.01 s-1 for (2E,6E)-farnesyl diphosphate (pH 7.5, 30°C); Valeriana officinalis [Pyle 2012]

Source tissue:
- root (mainly lateral root); Valeriana officinalis [Yeo 2013]
- root (predominatly expressed); Valeriana officinalis [Pyle 2012]

pH optimum:
- 7.5 (assay at); Valeriana officinalis [Pyle 2012]

Temperature optimum:
- 30 °C (assay at); Valeriana officinalis [Pyle 2012]

Cloning:
- expressed in yeast; Valeriana officinalis [Pyle 2012]

Names used:
- sesquiterpene synthase 1; Valeriana officinalis [Yeo 2013]
- TPS1; Valeriana officinalis [Yeo 2013]
- VoTPS2; Valeriana officinalis [Pyle 2012]

References:
[Pyle 2012] Pyle, B.W.; Tran, H.T.; Pickel, B.; Haslam, T.M.; Gao, Z.; MacNevin, G.; Vederas, J.C.; Kim, S.U.; Ro, D.K. Enzymatic synthesis of valerena-4,7(11)-diene by a unique sesquiterpene synthase from the valerian plant (Valeriana officinalis) (2012), FEBS J., 279, 3136-3146.
[Yeo 2013] Yeo, Y.; Nybo, S.; Chittiboyina, A.; Weerasooriya, A.; Wang, Y.; Gongora-Castillo, E.; Vaillancourt, B.; Buell, C.; Dellapenna, D.; Celiz, M.; Daniel Jones, A.; Wurtele, E.; Ransom, N.; Dudareva, N.; Shaaban, K.; Tibrewal, N.; Chandra, S.; Smillie, T.; K Functional identification of valerena-1,10-diene synthase, a terpene synthase catalyzing a unique chemical cascade in the biosynthesis of biologically active sesquiterpenes in Valeriana officinalis (2013), J. Biol. Chem., 288, 3163-3173.